# Polycystin-1-E-cadherin-beta-catenin-Flotillin-2 complex

Organism: Homo sapiens
Source: CORUM
Cell line: kidney epithelium
Purification: coimmunoprecipitation; cosedimentation through density gradient
Reference: PMID 16038619

The authors conclude that even though the large multiprotein complex formed by polycystin-1, E-cadherin, beta-catenin and flotillin-2 is not associated with typical lipid rafts, it contains cholesterol molecules that mediate interactions between complexed proteins and may represent a specific membrane domain organization.

Subunits (4):
- CDH1 (cadherin 1): Cadherin-1
- CTNNB1 (catenin beta 1): Catenin beta-1
- FLOT2 (flotillin 2): Flotillin-2
- PKD1 (polycystin 1, transient receptor potential channel interacting): Polycystin-1

Functions: cholesterol transport
Disease: PKD1 is involved in ADPKD (autosomal dominant polycystic kidney disease).
